Pathway figure: Membrane-Associated Mucins of the Human Ocular Surface in Health and Disease
Paper: Membrane-Associated Mucins of the Human Ocular Surface in Health and Disease. Rafael Martinez-Carrasco, et al. Ocul Surf. ;21:313-330. PMC8328898, F2
Candidate Homo sapiens genes, from OCR of the figure and alias matching: MYD88, IRAK1, TRAF6

Caption: Functions of Membrane-Associated Mucins at the Human Ocular Surface.The graphic depicts some of the focus areas of this article.Left. Sagittal section of the eye and eyelids is represented, with epithelia highlighted in light pink. Goblet cells can be observed in the conjunctival epithelium (purple). Meibomian glands (yellow) can be found at the lids, with their ducts opening at the lid margin.Top right. Detail of the barrier functions of MAMs. Multiple MUC16 are showed protruding from the plasma membrane as the main elements of the glycocalyx barrier. LGALS3 (galectin-3) pentamers can be found interacting with mucin glycans. This barrier is responsible of the exclusion of different substances, such as the clinical dye rose bengal. Bacteria and viruses can be excluded also by shed mucins, as it is the case of MUC1, represented here.Mid right. Detail of the interactions of MAMs with elements of the cytoskeleton. MUC16 participates in the formation of membrane microplicae and tight junctions (represented here with the transmembrane protein occluding and ZO1 in blue). Some of these functions have been related to their interaction with actin filaments.Bottom right. Detail of the immunomodulatory functions of MAMs. A question mark is used to indicate functions that have not been demonstrated in the eye to date. Inhibitory effect on Toll-like receptors (fuchsia) has been described for MUC1 (left) and MUC16 (right) at the ocular surface, reducing the activation of NF-kappaB. Previous studies showed that MUC1 acted by inhibiting recruitment of MyD88. Studies in airways have demonstrated that MUC1-CT interacts with the glucocorticoid receptor (NR3C1), facilitating its migration to the nucleus, while MUC4 (right) can inhibit its translocation. Finally, studies in different systems have described interactions between MUC1-CT and different regulatory elements of the NF-kappaB pathway, although the final result of these interactions is not clear.
